A KEGG ortholog group

Diseases
* Hereditary spastic paraplegia (H00266)
* Hypomyelinating leukodystrophy (H00679)

Functional classification
* KEGG Orthology (KO) > Brite Hierarchies > Protein families: signaling and cellular processes > Exosome
* Exosome > Exosomal proteins > Exosomal proteins of oligodendrocytes

The ortholog described above: myelin proteolipid protein
KEGG ortholog K17271
Symbol: PLP1

Genes in model organisms
* Homo sapiens (human): PLP1
* Mus musculus (house mouse): Plp1
* Rattus norvegicus (rat): Plp1
* Danio rerio (zebrafish): plp1a

Cross-references
* GO: 0019911

References
* Inoue K. PLP1-related inherited dysmyelinating disorders: Pelizaeus-Merzbacher disease and spastic paraplegia type 2. Neurogenetics 6:1-16 (2005) doi:10.1007/s10048-004-0207-y
